DIAPH1 (Homo sapiens): relations recorded in PhosphoSitePlus

DIAPH1 has its phosphorylation controlled by CDK1 [PMID 18234856, 23325789].